MNXR197741: (R,S)-2-(alpha-hydroxybenzyl)succinyl-CoA hydro-lyase

Reaction: (E)-2-benzylidenesuccinyl-CoA (MNXM1371827) + H2O (WATER) = (2S)-[(R)-hydroxy(phenyl)methyl]succinyl-CoA (MNXM734594)
Mass and charge balanced.
EC numbers: 4.2.1.-; 4.2.1.180 ((E)-benzylidenesuccinyl-CoA hydratase)

The same reaction in each source database:
- KEGG R05599 ((R,S)-2-(alpha-hydroxybenzyl)succinyl-CoA hydro-lyase): E-Phenylitaconyl-CoA + H2O <=> (2S)-[(R)-Hydroxy(phenyl)methyl]succinyl-CoA
- Rhea 70227: (2S)-[(R)-hydroxy(phenyl)methyl]succinyl-CoA = (E)-2-benzylidenesuccinyl-CoA + H2O
- ModelSEED rxn03878 (R05599): H2O + E-Phenylitaconyl-CoA = (Hydroxymethylphenyl)succinyl-CoA
- ModelSEED rxn28415 (RXN-902.m): H2O + E-Phenylitaconyl-CoA = (Hydroxymethylphenyl)succinyl-CoA
- ModelSEED rxn30972 (RXN-902; reac_1129): H2O + E-Phenylitaconyl-CoA = (Hydroxymethylphenyl)succinyl-CoA
